MNXR140691: reaction in the MetaNetX namespace

Reaction: carbamoyl phosphate (MNXM138) = H(+) (MNXM1) + cyanate (MNXM727224) + phosphate (MNXM9)
Mass and charge balanced.
Compounds:
- carbamoyl phosphate (MNXM138; chebi:58228), CH2NO5P, charge -2, SMILES [H]N([H])C(=O)OP(=O)([O-])[O-]
- H(+) (MNXM1; mnx:PROTON), H, charge 1, SMILES [H+]
- cyanate (MNXM727224; chebi:29195), CNO, charge -1, SMILES N#C[O-]
- phosphate (MNXM9; chebi:43474), HO4P, charge -2, SMILES [H]OP(=O)([O-])[O-]

The same reaction in each source database:
- MetaCyc RXN-17753: carbamoyl phosphate => cyanate + phosphate + H+
- ModelSEED rxn42536: Carbamoylphosphate = Phosphate + H+ + Cyanate
